# FGF2 (fibroblast growth factor 2)

Organism: Homo sapiens
Source: PhosphoSitePlus regulatory sites

Modified sites with a known effect (1):
- S250 phosphorylation: NNYNTYRsRKYTSWY | domain FGF | function: molecular association, regulation | process: cell differentiation, altered; cell growth, altered | protein binding: CK2B (induced) | PMID 10657989

Protein type: Activator; Motility/polarity/chemotaxis
UniProt: P09038
